IL6: pathway-derived functional interactions
Reactome functional interaction network. Organism: Homo sapiens.

IL6 acts on [activation, same complex, same reaction, shared input] SOCS3.
IL6 acts on [activation] FOXO1, GAB1, GAB2, GRB2, MAP2K1, MAP2K2, MAP2K6, MAPK1, MAPK3, MITF, PIAS1, PIAS3, SOS1, VAV1.
IL6 acts on [catalysis, inhibition, same complex, same reaction, shared input] IL6R.
IL6 acts on and is acted on by [activation, catalysis, same complex, shared input] FAM20C.
IL6 acts on and is acted on by [catalysis, same complex, same reaction, shared input] IL6ST.
IL6 inhibits (-) [inhibition] PRKCD.
IL6 is acted on by [activation, catalysis, expression control, inhibition, same complex, shared input] STAT3.
IL6 is acted on by [activation] FAM20A.
IL6 is acted on by [catalysis, inhibition, same complex, same reaction, shared input] JAK1.
IL6 is acted on by [catalysis, inhibition, same complex, shared input] JAK2.
IL6 is acted on by [expression control] ATF1, CEBPA, CEBPB, CEBPD, CREB1, CTCF, EGR1, EP300, JUND, NFIC, NFKB1, RAD21, REL, RELA, TFAP2A, USF1.
IL6 is functionally linked, without direction, to [activation, catalysis, inhibition, same complex, shared input] STAT1.
IL6 is functionally linked, without direction, to [activation, inhibition, same complex, shared input] PTPN11.
IL6 is functionally linked, without direction, to [same complex, same reaction, shared input] LMO4.
IL6 is functionally linked, without direction, to [same complex, shared input] CBL, HCK, TYK2.
IL6 is functionally linked, without direction, to [same reaction] TGFB1.
IL6 is inhibited by (-) [inhibition] PTPRE.